MNXR173630: R09037

Reaction: CoA + Cardiolipin = Acyl-CoA + 2-monolysocardiolipin
Not balanced or not checked.
Compounds:
- CoA (MNXM727276; chebi:57287), C21H32N7O16P3S, charge -4, SMILES CC(C)(COP(=O)([O-])OP(=O)([O-])OC[C@H]1O[C@@H](N2C=NC3=C2N=CN=C3N)[C@H](O)[C@@H]1OP(=O)([O-])[O-])[C@@H](O)C(=O)NCCC(=O)NCCS
- Cardiolipin (MNXM731150; seedM:cpd12801), C13H16O17P2*4, charge -2, SMILES [*]C(=O)OC[C@H](COP(=O)([O-])OCC(O)COP(=O)([O-])OC[C@@H](COC([*])=O)OC([*])=O)OC([*])=O
- Acyl-CoA (MNXM729261; seedM:cpd11611), C22H31N7O17P3S*, charge -4, SMILES [*]C(=O)SCCNC(=O)CCNC(=O)[C@H](O)C(C)(C)COP(=O)([O-])OP(=O)([O-])OC[C@H]1O[C@@H](N2C=NC3=C(N)N=CN=C32)[C@H](O)[C@@H]1OP(=O)([O-])[O-]
- 2-monolysocardiolipin (MNXM733507; chebi:60430), C12H19O16P2*3, charge 0, SMILES [*]C(=O)OCC(O)COP(=O)(O)OCC(O)COP(=O)(O)OCC(COC([*])=O)OC([*])=O
EC numbers: 2.3.1.-

The same reaction in each source database:
- ModelSEED rxn15905 (R09037): Acyl-CoA + Monolysocardiolipin = CoA + Cardiolipin
